Reaction: AH2 (MNXM1102421) + androst-4-ene-3,17-dione (MNXM730402) = A (MNXM35) + 5alpha-androstan-3,17-dione (MNXM730559)
Not balanced or not checked.
Compounds:
- AH2 (MNXM1102421; seedM:cpd11610)
- androst-4-ene-3,17-dione (MNXM730402; chebi:16422), C19H26O2, charge 0, SMILES C[C@]12CCC(=O)C=C1CC[C@@H]1[C@@H]2CC[C@]2(C)C(=O)CC[C@@H]12
- A (MNXM35; chebi:13193), H4*, charge 0, SMILES [H][*]([H])([H])[H]
- 5alpha-androstan-3,17-dione (MNXM730559; chebi:15994), C19H28O2, charge 0, SMILES C[C@]12CCC(=O)C[C@@H]1CC[C@@H]1[C@@H]2CC[C@]2(C)C(=O)CC[C@@H]12

The same reaction in each source database:
- ModelSEED: Androstanedione + A = Androstenedione + AH2

Names: 3-Oxo-5alpha-steroid:(acceptor) delta4-oxidoreductase; R01834; 3-oxo-5alpha-steroid 4-dehydrogenase (acceptor)
EC numbers: 1.3.99.5 (3-oxo-5alpha-steroid 4-dehydrogenase (acceptor))
Source identifiers: ModelSEED rxn06053
MetaNetX MNXR189499
